Candidate Homo sapiens genes, from OCR of the figure and alias matching: KIF9-AS1, IGFL2-AS1, MCU, HNRNPC, MIR640, MIR335, TP53INP2, NPTX2, CCNB1, ATG9A, HMOX1, ULK1, ATG13, BNIP3L, ETS1, FOXO3, ADAMTS18, HOTTIP, SBF2-AS1, LBX2-AS1, MIR200C, TRPM3, BECN1, MIR30A, MIR204

Caption: Regulation of ccRCC progression by autophagy-modulating ncRNAs. Certain ccRCC-associated ncRNAs drive tumor progression by enhancing autophagy. For instance, MIR501-5p suppresses MCU expression, reducing mitochondrial calcium uptake and subsequently activating AMPK to initiate autophagy. Similarly, KIF9-AS1 counteracts MIR497-5p, upregulating ATG9A and conferring sorafenib resistance in RCC cells. IGFL2-AS1 elevates mRNA levels of TP53INP2 by blocking HNRNPC-mediated alternative splicing, leading to sunitinib resistance. Moreover, circ0054537 and circ0035483 facilitate ccRCC progression in an autophagy-dependent manner by acting as miRNA sponges, upregulating NPTX2 and CCNB1, respectively. Conversely, some ncRNAs suppress autophagy while promoting tumorigenesis: HOTTIP inhibits autophagy and promotes ccRCC progression through the PI3K-AKT-ATG13 axis. LBX2-AS1 exerts similar effects via the FOXO3-BNIP3L pathway. Additionally, SBF2-AS1 inhibits autophagy by sequestering MIR338-3p, leading to ETS1 upregulation and subsequent ccRCC progression. Notably, several miRNAs (MIR148, MIR200C, MIR204, MIR30A) act as tumor suppressors by inhibiting autophagy through distinct pathways: MIR148 acts via the ADAMTS18-LC3 axis, MIR200C inhibits HMOX1/HO-1, MIR204 targets the TRPM3-ULK1 axis, and MIR30A downregulates BECN1 (created with BioRender.com)
Paper: Non-coding RNAs regulate autophagy in kidney disease: friend or foe?. Yankun Li, et al. Autophagy. 2025 Sep 15;21(12). PMC12758291, F3
Pathway figure: CcRCC progression by autophagy-modulating ncRNAs
